Epha7 (MGI:MGI:95276)
GO-CAM causal activity model. Organism: Mus musculus.

Annotated activities:
- Epha7 has chemorepellent activity; occurs in retina; occurs in retinal ganglion cell [PMID 15996548]
- Epha7 acts causally upstream of or within branching morphogenesis of a nerve [PMID 15996548]
- Epha7 acts causally upstream of or within nephric duct morphogenesis (results in morphogenesis of nephric duct) [PMID 25139858]
- Epha7 acts causally upstream of or within positive regulation of neuron apoptotic process (occurs in cerebral cortex) [PMID 15902206]
- Epha7 acts causally upstream of or within retinal ganglion cell axon guidance (occurs in superior colliculus; occurs in retinal ganglion cell) [PMID 15996548]